Organism: Homo sapiens

Steps:

Step 1. RNA Polymerase II Promoter Opening: First Transition
After assembly of the complete RNA polymerase II-preinitiation complex, the next step is separation of the two DNA strands. This isomerization step is known as the closed-to-open complex transition and occurs prior to the initiation of mRNA synthesis. In the RNA polymerase II system this step requires the hydrolysis of ATP or dATP into Pi and ADP or dADP (in contrast to the other RNA polymerase systems) and is catalyzed by the XPB subunit of TFIIH. The region of the promoter, which becomes single-stranded , spans from –10 to +2 relative to the transcription start site.
Negative supercoiling in the promoter region probably induces transient opening events and can alleviate requirement of TFIIE, TFIIH and ATP-hydrolysis for open complex formation. ATP is also used in this step by the cdk7-subunit of TFIIH to phosphorylate the heptad repeats of the C-terminal domain of the largest subunit of RNA polymerase II (RPB1) on serine-2
Inputs: pol II closed pre-initiation complex + ATP
Outputs: ADP + pol II open pre-initiation complex + Pi
Location: nucleoplasm
Enzyme or catalyst: TFIIH, 3'-5' DNA helicase activity (active unit: ERCC3) (EC 5.6.2.4)
Where:
  pol II closed pre-initiation complex = complex of TFIIH, pol II promoter:TFIID:TFIIA:TFIIB:Pol II:TFIIF complex, TFIIE
  TFIIH = complex of GTF2H2, GTF2H5, ERCC2, ERCC3, GTF2H4, CAK, GTF2H1, GTF2H3
  CAK = complex of CDK7, MNAT1, CCNH
  pol II promoter:TFIID:TFIIA:TFIIB:Pol II:TFIIF complex = complex of pol II promoter:TFIID:TFIIA:TFIIB complex, RNA Polymerase II (unphosphorylated):TFIIF complex
  pol II promoter:TFIID:TFIIA:TFIIB complex = complex of TFIIA, GTF2B, pol II promoter:TFIID complex
  TFIIA = complex of GTF2A1(1-274), GTF2A1(275-376), GTF2A2
  pol II promoter:TFIID complex = complex of DNA containing RNA Polymerase II promoter, TFIID
  TFIID = complex of TAF3, TAF12, TAF11, TAF9, TAF2, TAF4, TAF9B, TAF1,TAF1L, TAF5, TBP, TAF4B, TAF13, TAF7,TAF7L, TAF6, TAF15, TAF10, TAF8
  TAF1,TAF1L = any of TAF1, TAF1L
  TAF7,TAF7L = any of TAF7, TAF7L
  RNA Polymerase II (unphosphorylated):TFIIF complex = complex of TFIIF, RNA Polymerase II holoenzyme complex (unphosphorylated)
  TFIIF = complex of GTF2F2, GTF2F1
  RNA Polymerase II holoenzyme complex (unphosphorylated) = complex of POLR2J, POLR2G, POLR2H, POLR2E, POLR2L, POLR2B, POLR2K, POLR2I, POLR2D, POLR2A, POLR2C, POLR2F
  TFIIE = complex of GTF2E2, GTF2E1
  pol II open pre-initiation complex = complex of TFIIA, Open DNA -10 to +2 containing RNA Polymerase II promoter, TFIIH, GTF2B, TFIIE, TFIID, RNA Polymerase II (unphosphorylated):TFIIF complex
Evidence (PubMed): 8156590, 10723029, 8946909, 7151173, 10024882, 9405375, 8490964, 1310361
Follows, from another pathway: Formation of the closed pre-initiation complex
Leads on, in another pathway, to: NTP Binds Active Site of RNA Polymerase II; Fall Back to Closed Pre-initiation Complex

Participating genes (sub-pathways included) (48): CCNH, CDK7, ERCC2, ERCC3, GTF2A1, GTF2A2, GTF2B, GTF2E1, GTF2E2, GTF2F1, GTF2F2, GTF2H1, GTF2H2, GTF2H3, GTF2H4, GTF2H5, MNAT1, POLR2A, POLR2B, POLR2C, POLR2D, POLR2E, POLR2F, POLR2G, POLR2H, POLR2I, POLR2J, POLR2K, POLR2L, TAF1, TAF10, TAF11, TAF12, TAF13, TAF15, TAF1L, TAF2, TAF3, TAF4, TAF4B, TAF5, TAF6, TAF7, TAF7L, TAF8, TAF9, TAF9B, TBP

Pathway: RNA Polymerase II Transcription Initiation And Promoter Clearance
Reactome R-HSA-76042

Parent pathway: RNA Polymerase II Transcription
Contains the pathways:
- RNA Polymerase II Promoter Escape
- RNA Polymerase II Transcription Initiation

The transcription cycle is divided in three major phases: initiation, elongation, and termination. Transcription initiation include promoter DNA binding, DNA melting, and initial synthesis of short RNA transcripts. Many changes must occur to the RNA polymerase II (pol II) transcription complex as it makes the transition from initiation into transcript elongation. During this intermediate phase of transcription, contact with initiation factors is lost and stable association with the nascent transcript is established. These changes collectively comprise promoter clearance.
Evidence (PubMed): 22982364